Organism: Homo sapiens
Source: Ramilowski location, location

Members (3):
1. AGRP, BLZF1, ZG16

Category: golgi apparatus lumen